A pathway in Homo sapiens.

How the pathway is wired:
- NKX2-5 is linked to TBX1
- NKX2-5 -| SMAD1 (PMID 17350578)
- NKX2-5 -> (NKX2-5, SRF)
- TBX1 -> FGF8
- TBX1 -> FOXA2
- TBX1 -> PITX2
- TBX1 -> FGF10
- TBX1 -| SMAD1 (PMID 19557177)
- FOXA2 -> TBX1
- SMAD1 -> SMAD4 (PMID 19557177)
- (NKX2-5, SRF) -> (MIR145, MIR143)
- SHH -> FOXC1
- SHH -> FOXC2
- FOXC1 -> TBX1
- FOXC2 -> TBX1
- Fibroblast is linked to MEF2C
- (GATA4, GATA6) is linked to TBX5
- (GATA4, GATA6) is linked to NKX2-5
- NKX2-5 is linked to TBX5
- BMP2 -> TBX2
- BMP2 -> (BMPR2, BMPR1A) (PMID 17350578)
- (BMPR2, BMPR1A) -> SMAD1
- BMP4 -> (BMPR2, BMPR1A)
- PTPN11 -| (NFATC4, NFATC1, NFATC2, NFATC3)
- (NFATC4, NFATC1, NFATC2, NFATC3) -| (VEGFC, VEGFA, VEGFB)
- NOTCH1 -| CTNNB1 (PMID 19620969)
- CTNNB1 -| ISL1 (PMID 19620969)
- CTNNB1 -> BHLHE40 (PMID 19620969)
- ISL1 -> MEF2C
- MEF2C -> SMYD1
- SMYD1 -> HAND2
- BHLHE40 -| SMYD1
- GATA4 -> ERBB3 (PMID 16914500)
- ERBB3 -> MAPK1 (PMID 16914500)
- NKX2-5 is linked to FOXH1
- FOXH1 -> MEF2C
- TBX20 -| TBX2
- TBX2 -| NKX2-5
- NKX2-5 -> BMP10
- NKX2-5 -> IRX4
- NKX2-5 -> HAND1
- TBX20 -> MEF2C
- NOTCH1 -> HEY1
- NOTCH1 -> HEY2
- HEY1 -| GATA4
- GATA4 -> MEF2C
- GATA4 -> HAND2
- HEY2 is linked to GATA4
- SRF -> MIR1-1
- MIR1-1 -| HAND2

Also drawn, without a connecting line: (TBX5, MEF2C)

Members (47): HEY2, VEGFC, MAPK1, SMAD1, FGF8, FOXH1, GATA4, CTNNB1, NKX2-5, ERBB3, IRX4, PTPN11, TBX5, NOTCH1, BMPR2, TBX20, BHLHE40, MEF2C, SMYD1, BMP2, FOXC1, BMP10, MIR145, FOXC2, HEY1, MIR1-1, NFATC4, ISL1, MIR143, NFATC1, TBX2, VEGFA, BMPR1A, SHH, VEGFB, FGF10, GATA6, SRF, SMAD4, HAND2, NFATC2, TBX1, FOXA2, BMP4, PITX2, NFATC3, HAND1

Pathway name: Heart development
Homo sapiens pathway, WikiPathways WP1591
Classified as: smooth muscle cell neural crest derived; fibroblast; vascular associated smooth muscle cell; regulatory pathway; heart disease

This pathway has been largely adapted from an article by Deepak Srivastava, Cell. 2006 Sep 22;126(6):1037-48. In this pathway are known transcription factors, miRNAs, and regulatory proteins that impact the regional specificity of the human heart. Activating signals are indicated by arrows while inhibitory signals are indicated by T-bars. Special thanks to Kim Cordes for her assistance in revising this pathway, based on recent heart development research.

Proteins on this pathway have targeted assays available via the CPTAC Assay Portal.

Diagram labels: Day 28; Cardiac reprogramming factors; First heart field; Second heart field; Cardiac neural crest; Sternal genes; Combination of first and second heart fields (heart vales)
Notes on components:
- BHLHE40: In other species, this is BHLHB2
References:
- Prall OW et al. (2007) An Nkx2-5/Bmp2/Smad1 negative feedback loop controls heart progenitor specification and proliferation. Cell. PMID 17350578
- Srivastava D (2006) Making or breaking the heart: from lineage determination to morphogenesis. Cell. PMID 16990131
- Kwon C et al. (2009) A regulatory pathway involving Notch1/beta-catenin/Isl1 determines cardiac progenitor cell fate. Nat Cell Biol. PMID 19620969
- Ieda M et al. (2010) Direct reprogramming of fibroblasts into functional cardiomyocytes by defined factors. Cell. PMID 20691899
- Rivera-Feliciano J et al. (2006) Development of heart valves requires Gata4 expression in endothelial-derived cells. Development. PMID 16914500
- Danesh SM et al. (2009) BMP and BMP receptor expression during murine organogenesis. Gene Expr Patterns. PMID 19393343
- Fulcoli FG et al. (2009) Tbx1 regulates the BMP-Smad1 pathway in a transcription independent manner. PLoS One. PMID 19557177
- Cordes KR et al. (2009) miR-145 and miR-143 regulate smooth muscle cell fate and plasticity. Nature. PMID 19578358